Mdga2: innate immunity interactions
Curated in InnateDB. Organism: Mus musculus.

Zfp322a interacts with Mdga2 (physical association; Mdga2 dna). chromatin immunoprecipitation array, embryonic stem cell line, PMID 24550733